Crosstalk between NFKB and Nrf2 pathways mediated by COVID-19 infection leading to neurological complications
Divulging the Intricacies of Crosstalk Between NF-Kb and Nrf2-Keap1 Pathway in Neurological Complications of COVID-19. Ranjana Bhandari, et al. Mol Neurobiol. 2021 Mar 8 :1-15. PMC7938034, F5

Crosstalk between NF-κB and Nrf2 pathways mediated by COVID-19 infection leading to neurological complications. (1) Enhanced oxidative stress/cytokine storm leads to activation of IKβ kinase, which causes phosphorylation of IkB-α, an NF-kB inhibitor, and results in proteasomal degradation of IkB-α. (2) NF-kB binds to its region, p65 subunit after migrating into the nucleus. p65 is an inhibitor of KEAP1. (3) This results in transcription of pro-inflammatory cytokines and other genes such as TNF-α, Il-β, Il-6, iNOS, COX-2. (4) The NF-kB pathway and its contributing pro-inflammatory cytokines aggravate the oxidative state. (5) Oxidative stress leads to the activation of the Nrf2 signaling pathway resulting in dissociation of Nrf2 from its inhibitor Keap1. (6) It then causes translocation of Nrf2 to the nucleus and associates with Maf protein and antioxidant response element (ARE). (7) Transcription of antioxidant genes and phase II enzymes such as NADPH, GSH, SOD, catalase, heme-oxygenase-1, and NQO1 occurs which inhibits ROS. (8) Overall, the genetic interventions and consequent transcription show positive implications of Nrf2 pathway in reducing oxidative stress. (9) COVID-19 infection induces oxidative stress. (10) Oxidative stress drives neurological complications. (11) Free Keap1 prevents degradation of IkB-α. (12) Inhibition of the NF-kB pathway

Automatic matches of the figure's words to Homo sapiens gene names (unchecked): NFKB1, NFKB2, REL, RELA, RELB, NFKBIA, NR2E1, TNFSF15, KEAP1
